KRE2 (SGD:S000002891)
Organism: Saccharomyces cerevisiae S288C
Type: Gene Ontology causal activity model

Annotated activities:
- KRE2 has alpha-1,2-mannosyltransferase activity [direct assay: PMID 1550992]
- KRE2 acts in N-glycan processing [mutant phenotype: PMID 1495972]
- KRE2 acts in cell wall mannoprotein biosynthetic process [mutant phenotype: PMID 1541391]
- KRE2 acts in protein O-linked glycosylation [mutant phenotype: PMID 1495972]
Other statements:
- KRE2 (located in Golgi apparatus) [direct assay: PMID 7490293]
- KRE2 (located in fungal-type vacuole membrane) [high throughput direct assay: PMID 26928762]